Organisms with evidence: Pseudomonas syringae
Source: MetaCyc
The source copy stores no step order; order and directions below are inferred from shared metabolites.

Reactions in order:
1. (S)-2,3,4,5-tetrahydrodipicolinate => tabtoxinine-β-lactam
   no enzyme is linked to this step in the database
2. ATP + tabtoxinine-β-lactam + L-threonine => AMP + diphosphate + β-tabtoxin + H+ (EC 6.3.2.-)
   enzyme: tabtoxinine-β-lactam:L-threonine ligase [Pseudomonas syringae], encoded by tabF (Q842E2)
   follows step 3
3. β-tabtoxin + H2O => tabtoxinine-β-lactam + L-threonine (EC 3.4.11.-)
   enzyme: β-tabtoxin peptidase [Pseudomonas syringae], encoded by tabP (Q8RL92); cofactors: Zn2+
4. tabtoxinine-β-lactam => tabtoxinine-δ-lactam (spontaneous)
   follows step 1
5. acetyl-CoA + tabtoxinine-β-lactam => N-acetyl-tabtoxinine-β-lactam + coenzyme A + H+ (EC 2.3.1.-)
   enzyme: tabtoxinine-β-lactam acetyltransferase [Pseudomonas syringae], encoded by ttr (P16966)
   follows step 1, 3
6. β-tabtoxin => δ-tabtoxin (spontaneous)
   follows step 2

Genes (3): tabF, tabP, ttr

This is the pathway tabtoxinine-β-lactam biosynthesis

Identifier: PWY-7954
Synonyms: tabtoxinine-β-lactam biosynthesis; tabtoxin biosynthesis; wild fire toxin biosynthesis
Pathway class: Toxin Biosynthesis
Expected taxonomic range: Pseudomonas syringae
